MNXR112964: (R)-2,3-dihydroxypropane-1-sulfonate:NAD+ 3-oxidoreductase

Reaction: 2 NADH (MNXM10) + 3 H(+) (MNXM1) + (2R)-3-sulfolactate (MNXM530) = (2R)-3-sulfopropanediol (MNXM3743) + 2 NAD(+) (MNXM8) + H2O (WATER)
Mass and charge balanced.
EC numbers: 1.1.1.308 (sulfopropanediol 3-dehydrogenase)

The same reaction in each source database:
- KEGG R09545 ((R)-2,3-dihydroxypropane-1-sulfonate:NAD+ 3-oxidoreductase): (R)-2,3-Dihydroxypropane-1-sulfonate + 2 NAD+ + H2O <=> (2R)-3-Sulfolactate + 2 NADH + 2 H+
- MetaCyc RXN-11727: (2R)-3-sulfopropanediol + 2 NAD+ + H2O => (2R)-3-sulfolactate + 2 NADH + 3 H+
- Rhea 28074: (2R)-3-sulfopropanediol + 2 NAD(+) + H2O = (2R)-3-sulfolactate + 2 NADH + 3 H(+)
- ModelSEED rxn16387 ((R)-2,3-dihydroxypropane-1-sulfonate:NAD+ 3-oxidoreductase; 2,3-dihydroxypropane-1-sulfonate 3-dehydrogenase (sulfolactate forming); DHPS 3-dehydrogenase (sulfolactate forming); R09545; dihydroxypropanesulfonate 3-dehydrogenase; hpsN (gene name); sulfopropanediol 3-dehydrogenase): H2O + 2 NAD + (R)-2,3-Dihydroxypropane-1-sulfonate = 2 NADH + 3 H+ + (2R)-3-Sulfolactate
